# seco-cholestane conjugate

SwissLipids class SLM:000782309.
Parent class: Seco-cholestanes
ChEBI: CHEBI:167104
Lipid structures in the class: 3